Reaction: toluene (MNXM889) [side 1] = toluene (MNXM889) [side 2]
Mass and charge balanced. Transport between compartments.

The same reaction in each source database:
- BiGG: Toluene [model boundary] = Toluene [extracellular]
- BiGG: Toluene [periplasm] = Toluene [extracellular]
- BiGG: Toluene [cytosol] = Toluene [periplasm]
- ModelSEED: Toluol [inside] = Toluol [outside]
- ModelSEED: Toluol [outside] = Toluol [inside]

Names: EX tol LPAREN e RPAREN; Toluene outer membrane porin transport; Toluene transport via diffusion; toluene  outer membrane porin transport; TOLt1; passive diffusion; toluene porin transport; TOLtpp

Source identifiers: BiGG EX_tol_e, BiGG TOLtex, BiGG TOLtpp, ModelSEED rxn12814, ModelSEED rxn12815
MetaNetX MNXR104917
